# Diabetes, Autoimmune
Organism: Homo sapiens
Source: DisGeNet, disease

Members (43):
ABCC8, AIFM1, BACH2, C1QTNF6, CASP12, CAT, CCL20, CD69, CHRM2, CLEC16A, CP, CRP, CTSH, DDIT3, FGF21, FOXP3, GLIS3, HLA-DQA1, HLA-DQB1, HLA-DRB1, HNF1A, HP, HSD11B2, IFNG, IGF1, IL10, IL19, IL20, IL27, IL2RA, INS, ITPR3, KCNJ11, NOS1, NOS3, OAS1, PAX4, PRKCQ, PTPN22, SLC11A1, SLC29A3, STAT3, TNF